Protein complexes predicted from mass spectrometry experiments, hu.MAP 3.0, confidence level 6 of 6 (1 is the highest)
Organism: Homo sapiens

Complex 11317.1: LRRTM4, LRRTM3, ZNF426, SHOC2
Complex 11318.1: SAG, ARRB2, ARRB1, BRPF1, PLCD4, WDR70
Complex 11319.1: OR10H3, CPB1, MCFD2, DOHH, EIF5A2, R3HDML
Complex 11320.1: CACNA1A, FSCN2, FSCN1
Complex 11321.1: DGKG, DGKH, ZC2HC1A, DHTKD1
Complex 11322.1: NUDT3, NUDT10, KLF16, NUDT4
Complex 11323.1: CKAP2, MYNN
Complex 11324.1: CCNJL, TATDN2
Complex 11325.1: IL31, B3GALT1
Complex 11326.1: USP8, KIF23, SH3D19, SHCBP1, ZNF563, RACGAP1, ASIC5, CD2AP
Complex 11327.1: GPR37, FAM219A
Complex 11328.1: VSX2, USP20
Complex 11329.1: ZNF35, HOXB3, PTX3, SRD5A2, ZNF654, ZNF775
Complex 11330.1: MICAL1, CASS4
Complex 11331.1: MSX1, RUNX1, RUNX3, RUNX2, CBFB, FBXW12
Complex 11332.1: RGS10, BBS1
Complex 11333.1: TIMM8A, PDYN, C6orf15, TIMM8B, TIMM13
Complex 11334.1: CTPS1, TIGD3, ZBTB49, CTPS2
Complex 11335.1: MCAM, SNED1
Complex 11336.1: ENDOD1, CAV2, TMEM270, GOLT1A, LDAF1, MRGPRX4, ELOVL3, GIMAP2
Complex 11337.1: BNIP5, MTHFR, TBC1D17
Complex 11338.1: TMC7, MYCT1, CIB1
Complex 11339.1: B3GALT2, GDF3, GNPTG
Complex 11340.1: EEF2K, FKBP6, OSBP, PDE4A, CDC37L1, USP33, OSBP2
Complex 11341.1: TAFA4, TM7SF3, LRRC4B, NRXN3
Complex 11342.1: OR5F1, CCDC25
Complex 11343.1: GOLGA8A, IGLL5, JAK2, SCGB2A1, GJB5, SCGB1D1, SCGB1D2, JCHAIN, PIGR, KRT6A, LTF, MPO, ELANE, CTSG, EPX, IGLL1, TCN1, LCN1, MNDA, CLCN2, PRKX, LYZ, MUC5AC, PRR4, TMEM176B, HBM, PABIR3, C6orf58, SPNS3, APCDD1, RIBC1, BPIFB2, FRMD1, CCDC148, NPB, OR13C3, BPIFB1, CAPSL, ITLN2, PMEPA1, ZG16B, TIMD4, SMIM8, OPRPN, EGFL8, B3GNT5, LACRT, CYP3A43, MUC5B, BPIFA1, SPRR3, CRNN, DMBT1, SLC2A6
Complex 11344.1: ERN1, SLC6A1
Complex 11345.1: HAS3, OGG1, SLC16A7, TIMM17B, APLNR, MEST
Complex 11346.1: SYT9, MADD
Complex 11347.1: ELF1, ARL3, ARL2BP
Complex 11348.1: CLDN7, EPCAM, PAQR5
Complex 11349.1: LGALS9, LGALS8, PODXL, FCN1, ABCC4, ABCC5, SUSD5, ADCY9, IGSF3, EFCAB14, DNAJC13, TMEM63A, MPZL1, ITGA5, CD63, LGALS1, SLC2A3, LAMP1, ACE, LGALS3, PTPRA, CD58, CR2, PTPRG, PTPRZ1, ATP2B4, SLC6A6, CD68, SLC26A2, CLCN3, SLC7A2, ITGA1, JAG1, MERTK, PTPRJ, ALCAM, NECTIN1, FCN2, SYPL1, LGALS9B, ANO6, RRAGB, CD276, LGALS9C, SIGIRR, CSPG4, SEZ6L2, NUDT18, SLC36A1, ATG9A, SDK1, SLC44A2, KIAA0319L, SLC15A4, SLC38A9, SPPL2A, TRPM4, SLC9A6, SLC9A7, SLC30A2, SLC12A9, MEGF9, RRAGC, SLC17A5, PTGFRN, MRC2, SLC23A2, SLC12A6, LNPEP, HEG1, ICAM5, PROCR, SLC12A4, SLC12A7, SELENOK, SLC30A1, SLC4A7, ENPP4
Complex 11350.1: ZBTB5, WDR62, MAPKBP1, FGD6, MAPKAP1
Complex 11351.1: ATE1, GAST, QKI, GPA33, REG4
Complex 11352.1: CRLF3, ZBED8
Complex 11353.1: GCLC, GCLM, RCC2
Complex 11354.1: CSF1R, PDGFRB, DEPDC1
Complex 11355.1: WARS1, ZYX, IFIT1B, MOCOS
Complex 11356.1: NUAK1, GDF5, TMEM102, RAB3IL1, CCDC102A, RAB3IP
